Curated chemical-gene interactions, Comparative Toxicogenomics Database
Organism: Mus musculus

Interactions in context:
- ACHE protein affects the susceptibility to the compound (PMID 12667913)
- CHRM2 protein mutant form results in decreased susceptibility to the compound (PMID 12713643)

Effects on cell and tissue processes:
- the compound results in increased release of sequestered calcium ion into cytosol, in Heart, Myocytes, Cardiac, Cells, Cultured (PMID 23283937)

Compound: Oxotremorine (MeSH D010095)
